RHEA:43336: carboxybiotin decarboxylase

Enzyme classification: EC 7.2.4.1, carboxybiotin decarboxylase
Equation: N(6)-carboxybiotinyl-L-lysyl-[protein] + n Na(+)(in) + H(+) = N(6)-biotinyl-L-lysyl-[protein] + n Na(+)(out) + CO2
Left side:
- N(6)-carboxybiotinyl-L-lysyl-[protein]: GENERIC:10506; reactive part carboxybiotinyl-L-lysine residue (CHEBI:83145)
- H(+) [hydron]: CHEBI:15378; formula H, charge 1; SMILES [H+]
- n x Na(+) [sodium(1+)] (inside): CHEBI:29101; formula Na, charge 1; SMILES [Na+]
Right side:
- N(6)-biotinyl-L-lysyl-[protein]: GENERIC:10505; reactive part N(6)-biotinyl-L-lysine residue (CHEBI:83144)
- CO2 [carbon dioxide]: CHEBI:16526; formula CO2, charge 0; SMILES O=C=O
- n x Na(+) [sodium(1+)] (outside): CHEBI:29101; formula Na, charge 1; SMILES [Na+]
Reaction SMILES (left to right): *N[C@@H](CCCCNC(=O)CCCC[C@@H]1SC[C@]2([H])N(C(=O)[O-])C(=O)N[C@]12[H])C(*)=O.[Na+].[Na+].[Na+].[Na+].[Na+].[H+]>>*N[C@@H](CCCCNC(=O)CCCC[C@@H]1SC[C@]2([H])NC(=O)N[C@]12[H])C(*)=O.[Na+].[Na+].[Na+].[Na+].[Na+].O=C=O
Status: approved, transport across a membrane, chemically balanced.
Cross-references: MetaCyc RXN-9777; KEGG R09509
Comment: The protein can transport 1-2 Na+ ions per catalytic cycle

Enzymes curated in Swiss-Prot (1 proteins, 1 organisms):
- Malonomonas rubra: madB, Carboxybiotin decarboxylase (O06923; experimental; PMID:11902724)

Literature: PMID:11902724, PMID:8617230, PMID:9128730
